An enzyme

Reaction
* 5,10-methylenetetrahydrofolate + 3-methyl-2-oxobutanoate + H2O = tetrahydrofolate + 2-dehydropantoate

Reactions in KEGG
* 2-Dehydropantoate <=> 3-Methyl-2-oxobutanoic acid + Formaldehyde (R01216)
* 5,10-Methylenetetrahydrofolate + 3-Methyl-2-oxobutanoic acid + H2O <=> Tetrahydrofolate + 2-Dehydropantoate (R01226)

Substrates
* 5,10-methylenetetrahydrofolate; 3-methyl-2-oxobutanoate; H2O

Products
* tetrahydrofolate; 2-dehydropantoate

Pathways
* Pantothenate and CoA biosynthesis (map00770)
* Metabolic pathways (map01100)
* Biosynthesis of secondary metabolites (map01110)

This enzyme is 3-methyl-2-oxobutanoate hydroxymethyltransferase.
EC 2.1.2.11
Class: Transferases > Transferring one-carbon groups > Hydroxymethyl-, formyl- and related transferases
Systematic name: 5,10-methylenetetrahydrofolate:3-methyl-2-oxobutanoate hydroxymethyltransferase
Also called: alpha-ketoisovalerate hydroxymethyltransferase; dehydropantoate hydroxymethyltransferase; ketopantoate hydroxymethyltransferase; oxopantoate hydroxymethyltransferase; 5,10-methylene tetrahydrofolate:alpha-ketoisovalerate hydroxymethyltransferase

Orthologs
* 3-methyl-2-oxobutanoate hydroxymethyltransferase (panB, K00606): budding yeast ECM31; Arabidopsis KPHMT1, PANB2; E. coli panB

History
* EC 2.1.2.11 created 1982

References
* Powers SG and Snell EE. Ketopantoate hydroxymethyltransferase. II. Physical, catalytic, and regulatory properties. J Biol Chem 251:3786-93 (1976) PMID:6463
* Teller JH et al. Ketopantoate hydroxymethyltransferase. I. Purification and role in pantothenate biosynthesis. J Biol Chem 251:3780-5 (1976) PMID:776976
